Organism: Mus musculus
Source: CORUM 5.0

Subunits:
1. Pparg
2. Tacc1

Complex: Pparg-Tacc1 complex